# SREBP-1a-PKM2 complex

Organism: Homo sapiens
Source: CORUM
Cell line: Hepatocellular carcinoma cells, HEK293T cells
Purification: coimmunoprecipitation; pull down
Reference: PMID 29514980

In mammalian cells, there are three SREBP isoforms (SREBP-1a, -1c, and -2) encoded by two different genes, Srebf1 and Srebf2 . Two distinct promoters generate SREBP-1a and SREBP-1c isoforms from the Srebf1 gene . Srebf1a is expressed at higher levels in cancer cells as compared with normal tissues, whereas Srebf1c is the predominant product of Srebf1 in normal tissues. PKM2 directly interacts with the nuclear form of SREBP-1a, but not with SREBP-1c, and SREBP-2 isoforms in hepatocellular carcinoma cells (PMID:29514980).

Subunits (2):
- SREBF1 (sterol regulatory element binding transcription factor 1): Sterol regulatory element-binding protein 1
- PKM (pyruvate kinase M1/2): Pyruvate kinase PKM

Functions: cell population proliferation; regulation of lipid biosynthetic process
Disease: OMIM:114550 Hepatocellular carcinoma (PMID:29514980)
